Reaction: UDP-alpha-D-glucose:protopanaxatriol 6-O-glucosyltransferase
KEGG reaction R12388

[Equation]
UDP-glucose + Protopanaxatriol <=> UDP + Ginsenoside Rh1

[Compounds]
- UDP (C00015, C9H14N2O12P2)
- UDP-glucose (C00029, C15H24N2O17P2)
- Protopanaxatriol (C20716, C30H52O4)
- Ginsenoside Rh1 (C22129, C36H62O9)

[Substrate-product pairs]
- Protopanaxatriol / Ginsenoside Rh1 (RC00049)

[Pathways]
- Biosynthesis of various plant secondary metabolites (map00999)
- Biosynthesis of secondary metabolites (map01110)

[Enzymes]
- ginsenoside 6-O-glucosyltransferase (EC 2.4.1.367)

[Orthologs]
- ginsenoside 6-O-glucosyltransferase (UGTPg100, K23524)
